DHX15 protein (gene DHX15, UniProt A5D7D9, BMDBP01727)

Organism: Bos taurus
Type: enzyme
General function: Replication, recombination and repair

Associated metabolites:
trans-Aconitic acid